Subnetworks identified from (a) Wang et al
Identifying protein interaction subnetworks by a bagging Markov random field-based method. Li Chen, et al. Nucleic Acids Res. 2013 Jan;41(2):e42-e42. PMC3553975, F6

Subnetworks identified from (a) Wang et al. (2005) and (b) van de Vijver et al. (2002). Subnetworks are merged if more than two genes are common. Node shape indicates the seed gene (hexagon) or non-seed gene (ellipse). Node color indicates the fold change between ‘early recurrence’ and ‘late recurrence’ groups. Red represents overexpressed in the ‘early recurrence’ group; green reflects overexpressed in the ‘late recurrence’ group. Enriched pathways and GO functional annotations are: (a) Cell cycle pathway: P = 2.91 e-10; breast cancer oestrogen signalling: P = 4.3 e-05; (b) Cell cycle: P = 3.18E-15; breast cancer oestrogen signalling: P = 4.02 e-07.

Candidate Homo sapiens genes, from OCR of the figure and alias matching: TGFBR1, TGFBR2, CD44, CCNB2, UBE2G2, ARHGEF6, BCL2, SMURF2, UBE3A, TP73, CDKN1A, GMNN, AR, PML, CDK2, CCNA2, POLD2, PGR, CDC20, DAXX, PCNA, TP53, MCM7, HDAC3, RBL1, SERBP1, PRC1
